Organism: Rhodopseudomonas palustris (strain BisB18)

Sub-pathway: glycine from L-serine
Step 1 of 1: Serine hydroxymethyltransferase, gene glyA (RPC_2659), UniProt Q214H7, EC 2.1.2.1
  (6R)-5,10-methylene-5,6,7,8-tetrahydrofolate + glycine + H2O = (6S)-5,6,7,8-tetrahydrofolate + L-serine [RHEA:15481]
  Cofactors: pyridoxal 5'-phosphate
  Location: Cytoplasm
  Function: Catalyzes the reversible interconversion of serine and glycine with tetrahydrofolate (THF) serving as the one-carbon carrier. This reaction serves as the major source of one-carbon groups required for the biosynthesis of purines, thymidylate, methionine, and other important biomolecules. Also exhibits THF-independent aldolase activity toward beta-hydroxyamino acids, producing glycine and aldehydes, via a retro-aldol mechanism.
  Evidence for the pathway: by sequence model

Pathway: glycine biosynthesis (amino-acid biosynthesis) in Rhodopseudomonas palustris (strain BisB18).
